Pathway figure: tRF-mediated translational regulation
Paper: The Role of tRNA-Centered Translational Regulatory Mechanisms in Cancer. Yuanjian Shi, et al. Cancers (Basel). 2024 Jan;16(1). PMC10778012, F5
Possible Homo sapiens genes, matched automatically to the figure's text: MT-TA, YBX1, RPS28, EIF4E, JAG2

Caption: tRF-mediated translational regulation. (A) Global inhibition: Angiogenin induces the formation of a 5′ tRNA half with a terminal oligoguanine (TOG) motif. This molecule inhibits translation in a manner that is independent of phospho-eIF2α. The 5′-TOG motif folds into a tetramolecular RNA G-quadruplex (RG4) structure, which induces the assembly of stress granules (SG). This assembly ultimately leads to the inhibition of translation initiation. The involvement of Y-box binding protein 1 (YB-1 or YBX1) is necessary for the assembly of stress granules. (B) Translational activation: The LeuCAG 3′ tsRNA binds to RPS28 mRNA, causing a change in its secondary structure. This alteration ultimately leads to the activation of translation. (C) Regulate protein translation by affecting mRNA stability: The tRF/miR-1280 molecule effectively inhibited colorectal cancer (CRC) cell growth and metastasis. This inhibition was achieved through direct interaction with the 3′ UTR region of its target gene, JAG2, and subsequent inhibition of the Notch signaling pathway
